histidine triad (HIT) family protein
KEGG ortholog K02503
Symbol: HINT1_2, hinT, hit
EC: 3.9.1.-

Diseases
Autosomal recessive neuromyotonia and axonal neuropathy (H02390)

Functional classification
KEGG Orthology (KO) > Brite Hierarchies > Protein families: genetic information processing > Transfer RNA biogenesis
KEGG Orthology (KO) > Brite Hierarchies > Protein families: signaling and cellular processes > Exosome
Transfer RNA biogenesis > Eukaryotic type > Aminoacyl-tRNA synthetases (AARSs) > AARS associated factors
Exosome > Exosomal proteins > Exosomal proteins of haemopoietic cells  (B-cell, T-cell, DC-cell, reticulocyte, and mast cell)

Genes in model organisms
Homo sapiens (human): HINT1, HINT2
Mus musculus (house mouse): Hint1, Hint2
Drosophila melanogaster (fruit fly): HINT1
Caenorhabditis elegans (nematode): hint-1
Escherichia coli K-12 MG1655: hinT
Bacillus subtilis subsp. subtilis 168: hinT
Rattus norvegicus (rat): Hint2, Hint1l2, Hint1l1, Hint1
Danio rerio (zebrafish): hint1, hint2
Mycobacterium tuberculosis H37Rv: Rv1262c
Pseudomonas aeruginosa PAO1: PA0656, PA1306, PA3295
Synechocystis sp. PCC 6803: slr1234

Cross-references
COG: COG0537
GO: 0043530

References
Weiske J and Huber O. The histidine triad protein Hint1 triggers apoptosis independent of its enzymatic activity. J Biol Chem 281:27356-66 (2006) doi:10.1074/jbc.M513452200
Martin J et al. Hint2, a mitochondrial apoptotic sensitizer down-regulated in hepatocellular carcinoma. Gastroenterology 130:2179-88 (2006) doi:10.1053/j.gastro.2006.03.024
Chou TF et al. 31P NMR and genetic analysis establish hinT as the only Escherchia coli purine nucleoside phosphoramidase and as essential for growth under high salt conditions. J Biol Chem 280:15356-61 (2005) doi:10.1074/jbc.M500434200
